Tnf (MGI:MGI:104798)
GO-CAM causal activity model. Organism: Mus musculus.

Annotated activities:
- Tnf has cytokine activity; part of positive regulation of canonical NF-kappaB signal transduction [PMID 12867038, PMID 16260493, PMID 22089168]
- Tnf has cytokine activity; occurs in hematopoietic stem cell [PMID 11588035]
- Tnf has cytokine activity; part of positive regulation of DNA-templated transcription [PMID 15790681]
- Tnf has cytokine activity; occurs in fibroblast [PMID 11894098]
- Tnf acts causally upstream of or within regulation of osteoclast differentiation [PMID 12490655]
- Tnf acts causally upstream of or within regulation of reactive oxygen species metabolic process [PMID 21052097]
- Tnf acts causally upstream of or within obsolete response to organic substance [PMID 17475835]
- Tnf acts causally upstream of or within extrinsic apoptotic signaling pathway [PMID 22089168]
- Tnf acts causally upstream of or within obsolete positive regulation of cysteine-type endopeptidase activity [PMID 16183742]
- Tnf acts causally upstream of or within positive regulation of translational initiation by iron (occurs in hematopoietic stem cell) [PMID 11588035]
- Tnf acts causally upstream of or within cellular extravasation [PMID 10528208]
- Tnf acts causally upstream of or within extrinsic apoptotic signaling pathway via death domain receptors (occurs in hepatocyte) [PMID 20080598]
- Tnf acts causally upstream of or within positive regulation of phosphatidylinositol 3-kinase/protein kinase B signal transduction [PMID 20080598]
- Tnf acts causally upstream of or within negative regulation of gene expression (occurs in adipocyte; input Adig) [PMID 26427354]
- Tnf acts causally upstream of or within regulation of protein phosphorylation [PMID 24349514]
- Tnf acts causally upstream of or within epithelial cell proliferation involved in salivary gland morphogenesis [PMID 11241200]
- Tnf acts causally upstream of or within inflammatory response [PMID 21148126]
- Tnf acts causally upstream of or within positive regulation of chronic inflammatory response to antigenic stimulus [PMID 9834074]
- Tnf acts causally upstream of or within positive regulation of interleukin-6 production [PMID 11894098]
- Tnf acts causally upstream of or within tumor necrosis factor-mediated signaling pathway [PMID 3898078]
- Tnf acts causally upstream of or within defense response to Gram-positive bacterium (input Staphylococcus aureus) [PMID 9834074]
- Tnf acts causally upstream of or within necroptotic signaling pathway (occurs in fibroblast) [PMID 21368763]
- Tnf acts causally upstream of or within cellular response to lipopolysaccharide [PMID 21606371]
- Tnf acts causally upstream of or within defense response to bacterium [PMID 10899905]
- Tnf acts causally upstream of or within regulation of cell population proliferation [PMID 11799106]
- Tnf acts causally upstream of or within positive regulation of DNA-templated transcription [PMID 12761567]
- Tnf acts causally upstream of or within regulation of immunoglobulin production [PMID 12958312]
- Tnf acts causally upstream of or within regulation of inflammatory response [PMID 24349514]
- Tnf acts causally upstream of or within positive regulation of cell population proliferation [PMID 8171322]
- Tnf acts causally upstream of or within apoptotic signaling pathway [PMID 15629131]
- Tnf acts causally upstream of or within necroptotic signaling pathway [PMID 19498109]
- Tnf acts causally upstream of or within intrinsic apoptotic signaling pathway in response to DNA damage (occurs in fibroblast) [PMID 17242187]
- Tnf acts causally upstream of or within JNK cascade (occurs in fibroblast) [PMID 17015619]
- Tnf acts causally upstream of or within humoral immune response [PMID 8879212]
- Tnf acts causally upstream of or within negative regulation of transcription by RNA polymerase II [PMID 1618860]
- Tnf acts causally upstream of or within positive regulation of humoral immune response mediated by circulating immunoglobulin [PMID 9834074]
- Tnf acts causally upstream of or within extrinsic apoptotic signaling pathway via death domain receptors [PMID 12431371]
- Tnf acts causally upstream of or within animal organ morphogenesis [PMID 8879212]
- Tnf acts causally upstream of or within leukocyte migration [PMID 15034066]
- Tnf acts causally upstream of or within positive regulation of transcription by RNA polymerase II (input Ccl2) [PMID 19404405]
- Tnf acts causally upstream of or within positive regulation of JNK cascade [PMID 16260493, PMID 20080598]
- Tnf acts causally upstream of or within defense response [PMID 8395024]
- Tnf acts causally upstream of or within positive regulation of calcineurin-NFAT signaling cascade [GO_REF:0000008]
- Tnf acts causally upstream of or within multicellular organism development [PMID 9368616]
- Tnf acts causally upstream of or within regulation of protein secretion [PMID 19293336]
- Tnf acts causally upstream of or within positive regulation of type II interferon production [PMID 9834074]
- Tnf acts causally upstream of or within positive regulation of transcription by RNA polymerase II [PMID 9305915]
- Tnf acts causally upstream of or within regulation of branching involved in salivary gland morphogenesis [PMID 11241200]
- Tnf acts causally upstream of or within glucose metabolic process [PMID 12068289]
- Tnf acts causally upstream of or within extracellular matrix organization [PMID 15381731]
- Tnf acts causally upstream of or within osteoclast differentiation (occurs in liver; results in acquisition of features of osteoclast) [PMID 15485831]
- Tnf acts causally upstream of or within negative regulation of myoblast differentiation [PMID 23844157]
- Tnf acts causally upstream of or within negative regulation of D-glucose import across plasma membrane [PMID 12068289]
- Tnf acts causally upstream of or within extrinsic apoptotic signaling pathway (occurs in fibroblast) [PMID 19498109]
- Tnf acts causally upstream of or within cellular response to amino acid stimulus (occurs in liver) [PMID 20548288]
- Tnf has tumor necrosis factor receptor binding [PMID 9565643]
- Tnf has tumor necrosis factor receptor binding; occurs in hematopoietic stem cell [PMID 11588035]
- Tnf has tumor necrosis factor receptor binding; input Tnfrsf1b [PMID 1645445]
- Tnf has tumor necrosis factor receptor binding; input Tnfrsf1a [PMID 1645445]
Other statements:
- Tnf (located in external side of plasma membrane) [PMID 21606376]
- Tnf (located in extracellular region (part of brain)) [PMID 16239543]
- Tnf (located in extracellular region (part of macrophage)) [PMID 10899905]
- Tnf (located in extracellular region (part of plasma)) [PMID 10545106]
- Tnf (located in extracellular region (part of serum)) [PMID 16275384]
- Tnf (located in extracellular region) [PMID 10549626]
- Tnf (located in intracellular anatomical structure (part of T cell)) [PMID 19723499]
- Tnf (located in plasma membrane (part of cerebral cortex; part of CNS neuron (sensu Vertebrata))) [PMID 15155767]
- Tnf (located in plasma membrane) [PMID 8879212]
- Tnf (located in secretory granule) [PMID 8879212]